MNXR193485: reaction in the MetaNetX namespace

Reaction: UDP + beta-D-Galf-(1->3)-alpha-D-GlcNAc-PP-undecaprenol + H(+) = UDP-alpha-D-galactofuranose + N-acetyl-alpha-D-glucosaminyl-di-trans,octa-cis-undecaprenyl diphosphate
Mass and charge balanced.
EC numbers: 2.4.1

The same reaction in each source database:
- MetaCyc RXN-21874: UDP-alpha-D-galactofuranose + alpha-D-GlcNAc-PP-Und => beta-D-Galf-(1->3)-alpha-D-GlcNAc-PP-undecaprenol + UDP + H+
